Organisms with evidence: Chrysanthemum x morifolium, Dahlia pinnata, Pericallis cruenta
Source: PlantCyc 17.0

Reaction steps:
1. cyanidin-3-O-β-D-glucoside + malonyl-CoA => cyanidin 3-O-(6"-O-malonyl)-β-D-glucoside + coenzyme A (EC 2.3.1.171)
   enzyme: cyanidin 3-O-glucoside 6"-O-malonyltransferase [Dahlia variabilis], encoded by Dv3MaT; evidence: PMID 12481098. Note: The cDNA (Dv3MaT) encoding the anthocyanidin 3-O-glucoside-6"-O-malonyltransferase in Dahlia variabilis was isolated and recombinant expressed in E. coli. The purified enzyme catalyzed the malonyl-CoA-dependent malonyl transfer to pelargonidin 3-O-glucoside to produce pelargonidin 3-O-6"-O-malonylglucoside. In addition, transgenic Petunia lines harboring Dv3MaT accumulated cyanidin 3-O-6"-O-malonylglucoside-5-O-glucoside and cyanidin 3-O-6"-O-malonylglucoside which had not been found in the host plants before. It has been shown that the 6"-O-malonylation contributed to both stability of the pigment and increased resistance against β-glucosidase.
   enzyme: cyanidin 3-O-glucoside 6"-O-malonyltransferase [Pericallis cruenta], encoded by 3MaT; inhibited by N-ethylmaleimide, copper chloride, mercuric chloride. Note: The cDNA library generated from Senecio cruentus petals was used to screen for acyl transferases in this plant. The cDNA encoding for a cyanidin 3-O-glucoside 6"-O-malonyltransferase (3MaT) was identified, heterologously expressed in E. coli, purified to homogeneity and biochemically characterized. It could be demonstrated that 3MaT very specifically used malonyl-CoA as acyl donor and only anthocyanidin 3-O-glucoside such as cyanidin-3-O-β-D-glucoside, delphinidin-3-O-β-D-glucoside and pelargonidin-3-O-β-D-glucoside to regiospecifically transfer the malonyl group to the 6"-hydroxyl group of the 3-O-glucosyl moiety and yield the corresponding cyanidin 3-O-(6"-O-malonyl)-β-glucoside, delphinidin 3-O-(6''-O-malonyl)-β-glucoside and pelargonidin-3-O-(6"-O-malonyl-β-D-glucoside), respectively.
   enzyme: cyanidin 3-O-glucoside 6"-O-malonyltransferase [Chrysanthemum x morifolium], encoded by 3MaT2. Note: Utilizing a homology-based strategy with the highly conserved motifs 2 and 3 of the versatile acyltransferase family (VAT) the screen of a Chrysanthemum petals cDNA library resulted in the identification of a cDNA encoding for a cyanidin 3-O-glucoside 6"-O-malonyltransferase (3MaT2) of Dendrathema x morifolium. The gene was recombinant expressed in E. coli, purified to homogeneity and biochemically characterized. The recombinant protein was able to convert cyanidin-3-O-β-D-glucoside to cyanidin 3-O-(6"-O-malonyl)-β-glucoside utilizing malonyl-CoA as acyl donor. However 3MaT2 was also able to use delphinidin-3-O-β-D-glucoside and pelargonidin-3-O-β-D-glucoside as acyl acceptor (see delphinidin-3-O-β-D-glucoside + malonyl-CoA → delphinidin 3-O-(6''-O-malonyl)-β-glucoside + coenzyme A and pelargonidin-3-O-β-D-glucoside + malonyl-CoA → pelargonidin-3-O-(6"-O-malonyl-β-D-glucoside) + coenzyme A). The 3MaT2 had high sequence homology (89%) with a second malonyltransferase identified in Dendrathema x morifolium, i.e. 3MAT1 but exhibited different enzyme activities because it could also catalyze the consecutive second malonylation acting as anthocyanidin 3-O-glucoside 3",6"-dimalonyltransferase and forming cyanidin 3-O-(3'',6''-O-dimalonyl-β-glucopyranoside) in the process.
   enzyme: cyanidin 3-O-glucoside 6"-O-malonyltransferase [Chrysanthemum x morifolium], encoded by 3MaT1. Note: Utilizing a homology-based strategy with the highly conserved motifs 2 and 3 of the versatile acyltransferase family (VAT) the screen of a Chrysanthemum petals cDNA library resulted in the identification of a cDNA encoding for a cyanidin 3-O-glucoside 6"-O-malonyltransferase (3MaT1) of Dendrathema x morifolium. The gene was recombinant expressed in E. coli, purified to homogeneity and biochemically characterized. Both the recombinant protein and the crude extract from Chrysanthemum petals were able to convert cyanidin-3-O-β-D-glucoside to cyanidin 3-O-(6"-O-malonyl)-β-glucoside utilizing malonyl-CoA as acyl donor. However 3MaT1 was also able to use delphinidin-3-O-β-D-glucoside and pelargonidin-3-O-β-D-glucoside as acyl acceptor (see delphinidin-3-O-β-D-glucoside + malonyl-CoA → delphinidin 3-O-(6''-O-malonyl)-β-glucoside + coenzyme A and pelargonidin-3-O-β-D-glucoside + malonyl-CoA → pelargonidin-3-O-(6"-O-malonyl-β-D-glucoside) + coenzyme A). The 3MaT1 had high sequence homology (89%) with a second malonyltransferase identified in Dendrathema x morifolium, i.e. 3MAT2 but exhibited exclusively anthocyanidin 3-O-6"-monomalonyltransferase activity.
2. cyanidin 3-O-(6"-O-malonyl)-β-D-glucoside + malonyl-CoA => cyanidin 3-O-(3'',6''-O-dimalonyl-β-glucopyranoside) + coenzyme A (EC 2.3.1)
   enzyme: cyanidin 3-O-glucoside 3",6"-O-dimalonyltransferase [Chrysanthemum x morifolium], encoded by 3MaT2. Note: Utilizing a homology-based strategy with the highly conserved motifs 2 and 3 of the versatile acyltransferase family (VAT) the screen of a Chrysanthemum petals cDNA library resulted in the identification of a cDNA encoding for a cyanidin 3-O-glucoside 6"-O-malonyltransferase (3MaT2) of Dendrathema x morifolium. The gene was recombinant expressed in E. coli, purified to homogeneity and biochemically characterized. The recombinant protein was able to convert cyanidin-3-O-β-D-glucoside to cyanidin 3-O-(6"-O-malonyl)-β-glucoside utilizing malonyl-CoA as acyl donor. However 3MaT2 was also able to use delphinidin-3-O-β-D-glucoside and pelargonidin-3-O-β-D-glucoside as acyl acceptor (see delphinidin-3-O-β-D-glucoside + malonyl-CoA → delphinidin 3-O-(6''-O-malonyl)-β-glucoside + coenzyme A and pelargonidin-3-O-β-D-glucoside + malonyl-CoA → pelargonidin-3-O-(6"-O-malonyl-β-D-glucoside) + coenzyme A). The 3MaT2 had high sequence homology (89%) with a second malonyltransferase identified in Dendrathema x morifolium, i.e. 3MAT1 but exhibited different enzyme activities because it could also catalyze the consecutive second malonylation acting as anthocyanidin 3-O-glucoside 3",6"-dimalonyltransferase and forming cyanidin 3-O-(3'',6''-O-dimalonyl-β-glucopyranoside) in the process.

Genes (4): Dv3MaT, 3MaT, 3MaT2, 3MaT1

The pathway described above is: cyanidin dimalonylglucoside biosynthesis

Identifier: PWY-7452
Pathway class: Anthocyanin Biosynthesis
Expected taxonomic range: Asteraceae
References: PMID 11130659, 11287230, 12481098

Summary:
Many anthocyanins found in ornamental plant flowers are polyacylated, many of them with a signature 6"-O-malonylation at the 3-glucosyl moiety of the respective anthocyanin [PMID 12481098]. The wide variety of such polyacylated anthocyanins in the plant kingdom and the discernable high specificities of the catalyzing aromatic and aliphatic acyltransferases for the acyl donors and acceptors underline the extensive diversity of the participating enzymes. The anthocyanins have been recognized for their roles in attracting pollinators, UV-protection of plants and to confer valuable qualities such as color and nutritional additives for the benefit of human food (see reviews [PMID 11287230, 11130659]). It has been shown that the orange to blue coloration of plant flowers is provided through anthocyanins and that anthocyanins contribute to pigment stabilization and solubility. Malonylation appears to be a common step in enhancing pigment solubility but also plays a role in stabilizing the pigment by protecting the glucosyl moiety from β-glucosidase attacks and degradation [PMID 12481098]. In the Compositae family often dimalonylated anthocyanins are predominant such as the cyanidin 3-O-(3'',6''-O-dimalonyl-β-glucopyranoside) which has been found to accumulate as a major pigment in Chrysanthemum x moriflorum, one of the most important ornamental plants in the world. The first step in the depicted pathway is carried out by a cyanidin 3-O-glucoside 6"-O-malonyltransferase which regiospecifically transfer the malonyl group to the 6"-hydroxyl group of the 3-O-glucosyl moiety yielding the corresponding anthocyanidin 3-O 6"-O-malonylglucoside [PMID 12481098]. The consecutive second malonylation to form cyanidin 3-O-(3'',6''-O-dimalonyl-β-glucopyranoside) has been found in Chrysanthemum where a second malonyltransferase has been identified which exhibits dual enzyme activities and also acts as anthocyanidin 3-O-glucoside 3",6"-dimalonyltransferase.
